(13E)-11alpha-Hydroxy-9,15-dioxoprost-13-enoate (cpd02836) in ModelSEED biochemistry

formula C20H31O5, charge -1, mass 351.0; SMILES CCCCCC(=O)/C=C/[C@H]1[C@H](O)CC(=O)[C@@H]1CCCCCCC(=O)[O-]; InChIKey VXPBDCBTMSKCKZ-XQHNHVHJSA-M

Synonyms: (13E)-11-alpha-hydroxy-9,15-dioxoprost-13-enoate; (13E)-11alpha-hydroxy-9,15-dioxoprost-13-en-1-oate; 15-dehydro-prostaglandin E1 anion; 15-dehydro-prostaglandin E1; 15-oxoprostaglandin E1

KEGG C04654; MetaCyc 13E-11-ALPHA-HYDROXY-915-DIOXOPROST-1; ChEBI 57401; BiGG prostg1

Formed in:
- NADP + Alprostadil <=> NADPH + H+ + (13E)-11alpha-Hydroxy-9,15-dioxoprost-13-enoate (rxn03131, EC 1.1.1.197)
- NAD + Alprostadil <=> NADH + H+ + (13E)-11alpha-Hydroxy-9,15-dioxoprost-13-enoate (rxn49067)
Consumed in:
- NADPH + H+ + (13E)-11alpha-Hydroxy-9,15-dioxoprost-13-enoate => NADP + 13,14-dihydro-15-oxo-prostaglandin E1 (rxn52989)